9,10-dihydrobenzo(a)pyrene
Homo sapiens, Comparative Toxicogenomics Database, MeSH C023389

Interactions in context:
- [CYP2S1 protein co-treated with cumene hydroperoxide] results in increased oxidation of 9,10-dihydrobenzo(a)pyrene (PMID 19713358)
